Ligand: GRN
Organism: Homo sapiens
Protein name: Progranulin

Receptors in cell-cell communication lists:
- SORT1 (Sortilin): listed by CellChatDB (via LIANA), CellChatDB v2, CellPhoneDB (via LIANA), CellTalkDB, Cellinker (via LIANA), ICELLNET v2, LIANA consensus, NicheNet v1, NicheNet v2, connectomeDB2020; GRN signalling; secreted signaling; secreted ligand; predicted; PMID 29555433, 22361451, 24163244, 23706646
- TNFRSF1A (Tumor necrosis factor receptor superfamily member 1A): listed by CellPhoneDB (via LIANA), CellTalkDB, ConnectomeDB2025, ICELLNET v2, LIANA consensus, NicheNet v1, NicheNet v2, connectomeDB2020; Cytokine: TNF; secreted ligand; inferred from the human pair; predicted; PMID 21393509, 24070898
- TNFRSF1B (Tumor necrosis factor receptor superfamily member 1B): listed by CellPhoneDB (via LIANA), CellTalkDB, ConnectomeDB2025, ICELLNET v2, LIANA consensus, NicheNet v1, NicheNet v2, connectomeDB2020; Cytokine: TNF; secreted ligand; inferred from the human pair; predicted; PMID 21393509, 29740434
- CLEC4M (C-type lectin domain family 4 member M): listed by CellPhoneDB (via LIANA), CellTalkDB, LIANA consensus, NicheNet v1, NicheNet v2; predicted; PMID 32103204
- EGFR (Epidermal growth factor receptor): listed by CellPhoneDB (via LIANA), CellTalkDB, LIANA consensus, NicheNet v1, NicheNet v2; predicted; PMID 32103204
- NTRK1 (High affinity nerve growth factor receptor): listed by CellPhoneDB (via LIANA), LIANA consensus, NicheNet v1; predicted
- ATP5F1B (ATP synthase F(1) complex subunit beta, mitochondrial): listed by Qiao 2014
- CFTR (Cystic fibrosis transmembrane conductance regulator): listed by NicheNet v1; predicted
- HSPA1A (Heat shock 70 kDa protein 1A): listed by Qiao 2014
- HSPA1B (Heat shock 70 kDa protein 1B): listed by Qiao 2014
- RYK (Inactive tyrosine-protein kinase RYK): listed by Qiao 2014